Text mining of the figure suggests these Homo sapiens genes: TESC, NTM, TAM, KIT, TRO, GHR

Caption: Kyoto Encyclopedia of Genes and Genomes pathway map illustrating differentially expressed genes (DEGs), as identified by protein-protein interaction network analysis using STRING. The network map was generated in the Database for Annotation, Visualization and Integrated Discovery 6.8. Each node is a differentially expressed gene. Network nodes represent proteins, edges represent protein-protein associations; colored nodes: query proteins and first shell of interactors; white nodes: second shell of interactors; empty nodes: proteins of unknown 3D structure; filled nodes: some 3D structure is known or predicted.
Paper: Identification of differentially expressed genes and signaling pathways in papillary thyroid cancer: a study based on integrated microarray and bioinformatics analysis. Tuanqi Sun, et al. Gland Surg. 2021 Feb;10(2):629-644. PMC7944059, F7
Pathway figure: Kyoto Encyclopedia of Genes and Genomes pathway map illustrating differentially expressed genes (DEGs), as identified by protein-protein interaction network analysis using STRING
